Text mining of the figure suggests these Homo sapiens genes: FBP1, FOLR1, FOLR2, FUBP1, RAB14, CXCL1, PAEP, PREP, PTPN22, F11, PTCRA

Caption: Carbon overflow pathways can modulate bacterial cell death and mediate metabolic adaptation during the stationary phase. S. aureus cultured in excess glucose undergoes CcpA-mediated catabolite repression, which inhibits the TCA cycle and increases activation of the transcriptional regulator CidR, which upregulates enzymes of overflow metabolism: acetolactate synthase/decarboxylase (AlsSD) and pyruvate oxidase (CidC). AlsSD and CidC convert pyruvate into the metabolites acetoin and acetate, respectively. While acetoin counters weak acid-mediated intracellular acidification of the cytoplasm, acetic acid-mediated intracellular acidification triggers cell death. The activities of both the AlsSD and CidC pathways modulate cell death at the population level, affecting the amount of cell death biomass important for achieving optimal biomass and structural integrity during biofilm development (38, 86). In S. enterica, peroxide stress induces expression of the methylglyoxal pathway—via upregulation of methylglyoxal synthase (mgsA)—an overflow metabolic pathway of glycolysis. This pathway enables increased glucose utilization necessary to satisfy the energetic, biosynthetic, and redox demands of oxidative stress resistance. In addition, methylglyoxal detoxification by its reaction with glutathione (GSH) consumes GSH, which is recycled from the S-lactoyl-glutathione as D-lactate is produced (71)
Paper: Controlled burn: interconnections between energy-spilling pathways and metabolic signaling in bacteria. Nicolaus Jakowec, et al. J Bacteriol. 2025 May;207(5). PMC12096831, F2
Pathway figure: Carbon overflow pathways can modulate bacterial cell death and mediate metabolic adaptation during the stationary phase
